Caption: Biosynthesis of anthocyanins, flavonols and catechins via the flavonoid pathway in Rubus spp. Var. Loch Ness. Phenyl alanine ammonio-lyase (RuPAL1 and RuPAL2), Cinammate 4 hydroxylase (RuC4H), 4-coumaryl: CoA ligase (Ru4CL), Chalcone synthase (RuCHS), Chalcone Isomerase1 (RuCHI1), Chalcone Isomerase2 (RuCHI2), Flavonol-3-hydroxylase (RuF3H), Flavonoid 3′5′hydroxylase (RuF3′5'H), Flavonoid 3′hydroxylase (RuF3′H), Flavonol synthase (RuFLS), Leucoanthocyanidin reductase (RuLAR), Anthocyanidin reductase (RuANR), Dehydroflavonol reductase (RuDFR), Anthocyanidin synthase (RuANS), Glycosiltransferases (RuGST1 and RuGST2).
Paper: Transcriptomics, Targeted Metabolomics and Gene Expression of Blackberry Leaves and Fruits Indicate Flavonoid Metabolic Flux from Leaf to Red Fruit. Enrique Gutierrez, et al. Front Plant Sci. 2017;8:472. PMC5382209, F7
Pathway figure: Biosynthesis of anthocyanins, flavonols and catechins via the flavonoid pathway in Rubus spp
